EC 2.1.1.68: caffeate O-methyltransferase (BRENDA) (part 2 of 3)
Reaction: S-adenosyl-L-methionine + 3,4-dihydroxy-trans-cinnamate = S-adenosyl-L-homocysteine + 3-methoxy-4-hydroxy-trans-cinnamate

Vincent, D.; Lapierre, C.; Pollet, B.; Cornic, G.; Negroni, L.; Zivy, M. Water deficits affect caffeate O-methyltransferase, lignification, and related enzymes in maize leaves. A proteomic investigation (2005), Plant Physiol., 137, 949-960.
Organisms: Zea mays
Source tissue: leaf (two isoforms of caffeic acid/5-hydroxyferulic 3-O-methyltransferase accumulated mostly at 10 to 20 cm from the leaf point of insertion and drought results in a shift of this region of maximal accumulation toward basal regions)

Lin, F.; Yamano, G.; Hasegawa, M.; Anzai, H.; Kawasaki, S.; Kodama, O. Cloning and functional analysis of caffeic acid 3-O-methyltransferase from rice (Oryza sativa) (2006), J. Pestic. Sci., 31, 47-53.
Organisms: Oryza sativa
Substrates and products: eriodictyol -> ? (best substrate, 131% relative activity); luteolin -> ? (88% relative activity); no acitivity with p-coumaric acid flavanones, naringenin, homoeriodictyol, hesperetin flavonols, kaempferol, isorhametin flavones, apigenin and chrysoeriol; myricetin -> ? (75% relative activity); quercetin -> ? (71% relative activity); S-adenosyl-L-methionine + caffeic acid -> ? (100% relative activity)
Inhibitors (-): Ba2+ (relative activity 70% of control); Ca2+ (relative activity 58% of control); Co2+ (strongly inhibits, relative activity 7% of control); Cu2+ (relative activity 0% of control); EDTA (relative activity 77% of control); Hg2+ (relative activity 0% of control); Mg2+ (relative activity 64% of control); Mn2+ (relative activity 24% of control); no increase in the expression of OsCOMT1 mRNA detected in CuCl2-, jasmonic acid and UV treated leaves; Zn2+ (relative activity 9% of control)
KM: 0.051 mM for S-adenosyl-L-methionine (when caffeic acid is supplied at a constant concentration of 1 mM); 0.069 mM for caffeic acid (when S-adenosyl-L-methionine is supplied at a constant concentration of 1 mM)
Source tissue: aerial part; leaf; root
Molecular weight: 41000 Da (purified enzyme, SDS-PAGE); 42300 Da (sequence analysis)
pH optimum: 7.5
pH range: 5-9
Storage: -80°C, Tris-HCl buffer, 10% glycerol and 2-mercaptoethanol, pH 8.0
Cloning: expressed in Escherichia coli BL21(DE3)pLysS cells
Purification: by His-Bind column chromatography
Names used: caffeic acid 3-O-methyltransferase; OsCOMT1 (previously reported as NOMT)

Li, H.M.; Rotter, D.; Hartman, T.G.; Pak, F.E.; Havkin-Frenkel, D.; Belanger, F.C. Evolution of novel O-methyltransferases from the Vanilla planifolia caffeic acid O-methyltransferase (2006), Plant Mol. Biol., 61, 537-552.
Organisms: Vanilla planifolia, Vanilla pompona
Protein: OMT-3 (Q27I62), OMT-2 (Q27I63) [Vanilla planifolia]
Substrates and products: delphinidin -> ? [Vanilla planifolia]; ethyl gallate -> ? [Vanilla planifolia]; methyl gallate -> ? [Vanilla planifolia]; does not have significant activity with the typical COMT substrates, caffeoyl aldehyde, 5-OH-coniferaldehyde, 5-OH-ferulic acid or caffeic acid or with the proposed vanillin precursor 3,4-dihydroxybenzaldehyde, thus is no component of the vanillin biosynthetic pathway, also no activity with kaempferol or quercetin [Vanilla planifolia]; myricetin -> ? [Vanilla planifolia]; myricitrin -> ? [Vanilla planifolia]; n-propyl gallate -> ? (best substrate) [Vanilla planifolia]
KM: 0.114 mM for myricetin [Vanilla planifolia]; 0.96 mM for methyl gallate [Vanilla planifolia]
kcat: 0.068 s-1 for myricetin [Vanilla planifolia]; 0.23 s-1 for methyl gallate [Vanilla planifolia]
Source tissue: flower [Vanilla planifolia]; no activity in stem, leaf and bean [Vanilla planifolia]; root [Vanilla pompona]; root (most highly expressed) [Vanilla planifolia]
Molecular weight: 38770 Da (sequence analysis) [Vanilla planifolia]; 38920 Da (sequence analysis) [Vanilla planifolia]
Storage: -80°C, Tris-HCl buffer, pH 7.5 [Vanilla planifolia]
Cloning: expression as N-terminal polyhistidine-tagged fusion in Escherichia coli BL21-CodonPlus (DE3)-RIPL competent cells based on the expression vector pET-15bexpression [Vanilla planifolia]
Purification: by nickel affinity chromatography [Vanilla planifolia]
Application: Vanilla planifolia OMT-2 is most similar to caffeic acid O-methyltransferases, reveals new instance of COMT-like enzyme with novel substrate preferences [Vanilla planifolia]; Vanilla planifolia OMT-3 is most similar to caffeic acid O-methyltransferases, reveals new instance of COMT-like enzyme with novel substrate preferences [Vanilla planifolia]
Names used: caffeic acid O-methyltransferase [Vanilla planifolia, Vanilla pompona]; COMT [Vanilla planifolia, Vanilla pompona]; Van OMT-2 [Vanilla planifolia, Vanilla pompona]; Van OMT-3 [Vanilla planifolia, Vanilla pompona]

Fornale, S.; Sonbol, F.M.; Maes, T.; Capellades, M.; Puigdomenech, P.; Rigau, J.; Caparros-Ruiz, D. Down-regulation of the maize and Arabidopsis thaliana caffeic acid O-methyl-transferase genes by two new maize R2R3-MYB transcription factors (2006), Plant Mol. Biol., 62, 809-823.
Organisms: Arabidopsis thaliana, Zea mays
Protein: ecotype C24, WS, and Columbia [Arabidopsis thaliana]; W64A inbred line [Zea mays]
Source tissue: leaf (is induced in wounded vascular tissues) [Zea mays, Arabidopsis thaliana]
Cloning: maize COMT gene expressed in Arabidopsis thaliana plants [Zea mays]
Application: transgenic Arabidopsis thaliana plants over-expressing the maize R2R3-MYB transcription factors ZmMYB31 and ZmMYB42 down-regulate both the Arabidopsis thaliana and the maize COMT genes, associated with lignin biosynthesis repression [Zea mays, Arabidopsis thaliana]
Names used: caffeic acid O-methyl-transferase [Zea mays, Arabidopsis thaliana]; COMT [Zea mays, Arabidopsis thaliana]

Bhuiya, M.W.; Liu, C.J. A cost-effective colorimetric assay for phenolic O-methyltransferases and characterization of caffeate 3-O-methyltransferases from Populus trichocarpa (2009), Anal. Biochem., 384, 151-158.
Organisms: Populus trichocarpa
Protein: COMT1 (A9P830), COMT2 (C6FFB6) (COMT1 (A9P830): black cottonwood; COMT2 (C6FFB6): black cottonwood)
Substrates and products: S-adenosyl-L-methionine + 3,4-dihydroxy-trans-cinnamate -> S-adenosyl-L-homocysteine + 3-methoxy-4-hydroxy-trans-cinnamate; S-adenosyl-L-methionine + 5-hydroxyferulic acid -> S-adenosyl-L-homocysteine + sinapic acid
KM: 0.01013 mM for 3,4-dihydroxy-trans-cinnamate (isoform COMT2, in 50 mM Tris-HCl, pH 7.5, at 30°C); 0.02874 mM for 3,4-dihydroxy-trans-cinnamate (isoform COMT1, in 50 mM Tris-HCl, pH 7.5, at 30°C)
Source tissue: stem
Cloning: expressed in Escherichia coli BL21(DE3) cells
Purification: Ni2+-agarose affinity column chromatography, gel filtration
Names used: caffeate 3-O-methyltransferase; caffeate/5-hydroxyferulate 3/5-O-methyltransferase; COMT1 (isoform); COMT2 (isoform)

Ma, Q.; Xu, Y. Characterization of a caffeic acid 3-O-methyltransferase from wheat and its function in lignin biosynthesis (2008), Biochimie, 90, 515-524.
Organisms: Triticum aestivum
Protein: OMT2 (Q38J50) (cultivar H4564)
Substrates and products: the enzyme exhibits also a strong activity towards ester precursors including caffeoyl-CoA and 5-hydroxyferuloyl-CoA; S-adenosyl-L-methionine + 3,4-dihydroxy-trans-cinnamate -> S-adenosyl-L-homocysteine + 3-methoxy-4-hydroxy-trans-cinnamate; S-adenosyl-L-methionine + 5-hydroxyconiferaldehyde -> S-adenosyl-L-homocysteine + 5-methoxyconiferaldehyde (exhibits the highest catalyzing efficiency towards 5-hydroxyconiferaldehyde); S-adenosyl-L-methionine + 5-hydroxyconiferyl alcohol -> S-adenosyl-L-homocysteine + 5-hydroxy-3-methoxyconiferyl alcohol; S-adenosyl-L-methionine + caffeoyl alcohol -> S-adenosyl-L-homocysteine + 4-[(1E)-3-hydroxyprop-1-en-1-yl]-2-methoxyphenol; S-adenosyl-L-methionine + caffeoyl aldehyde -> S-adenosyl-L-homocysteine + coniferyl aldehyde (exhibits the highest catalyzing efficiency towards caffeoyl aldehyde)
KM: 0.01731 mM for 5-hydroxyconiferaldehyde; 0.04372 mM for caffeoyl aldehyde; 0.06875 mM for 3,4-dihydroxy-trans-cinnamate; 0.08403 mM for caffeoyl alcohol; 0.1002 mM for 5-hydroxyconiferyl alcohol
kcat/KM: 0.0011 mM-1 s-1 for 5-hydroxyconiferyl alcohol; 0.0014 mM-1 s-1 for 3,4-dihydroxy-trans-cinnamate; 0.0017 mM-1 s-1 for caffeoyl alcohol; 0.0024 mM-1 s-1 for caffeoyl aldehyde; 0.0037 mM-1 s-1 for 5-hydroxyconiferaldehyde
Source tissue: leaf; root; stem
Molecular weight: 40000 Da (SDS-PAGE)
Cloning: expressed in Escherichia coli BL21 cells and in Nicotiana tabacum cultivar Wisconsin 38
Purification: Ni-NTA column chromatography
Names used: caffeic acid 3-O-methyltransferase; COMT

Guillaumie, S.; Goffner, D.; Barbier, O.; Martinant, J.P.; Pichon, M.; Barriere, Y. Expression of cell wall related genes in basal and ear internodes of silking brown-midrib-3, caffeic acid O-methyltransferase (COMT) down-regulated, and normal maize plants (2008), BMC Plant Biol., 8, 71.
Organisms: Zea mays
Protein: COMT (Q06509) (line INRA F2)
Natural substrates and products: S-adenosyl-L-methionine + 3,4-dihydroxy-trans-cinnamate -> S-adenosyl-L-homocysteine + 3-methoxy-4-hydroxy-trans-cinnamate
Source tissue: internode
Variants: the brown-midrib-3 mutant is disrupted in the caffeic acid O-methyltransferase gene with nearly null COMT activity
Names used: caffeic acid O-methyl-transferase; COMT

Ma, Q.H. The expression of caffeic acid 3-O-methyltransferase in two wheat genotypes differing in lodging resistance (2009), J. Exp. Bot., 60, 2763-2771.
Organisms: Triticum aestivum
Protein: OMT2 (Q38J50) (cultivars H4564 and C6001)
Substrates and products: S-adenosyl-L-methionine + 3,4-dihydroxy-trans-cinnamate -> S-adenosyl-L-homocysteine + 3-methoxy-4-hydroxy-trans-cinnamate
Expression: up-regulated (mRNA levels are higher in cultivar H4546 from elongation to the milky stages and in cultivar C6001 the mRNA levels decrease markedly at the heading and milky stages, the protein levels and COMT activity are also higher in cultivar H4564 than that in cultivar C6001 at the heading and milky stages. mRNA levels, protein levels, and enzyme activity in developing wheat stems were associated with stem strength and lodging index)
Source tissue: stem
Cloning: expressed in Escherichia coli
Names used: caffeic acid 3-O-methyltransferase; COMT

Pak, F.E.; Gropper, S.; Dai, W.D.; Havkin-Frenkel, D.; Belanger, F.C. Characterization of a multifunctional methyltransferase from the orchid Vanilla planifolia (2004), Plant Cell Rep., 22, 959-966.
Organisms: Vanilla planifolia
Protein: Q6Q796
Natural substrates and products: S-adenosyl-L-methionine + 3,4-dihydroxybenzaldehyde -> S-adenosyl-L-homocysteine + vanillin (3,4-dihydroxybenzaldehyde is not the preferred substrate; product: i.e. 4-hydroxy-3-methoxybenzaldehyde)
Substrates and products: substrate specificity, overview; S-adenosyl-L-methionine + 3,4-dihydroxybenzaldehyde -> S-adenosyl-L-homocysteine + vanillin (3,4-dihydroxy-benzaldehyde is not the preferred substrate; product: i.e. 4-hydroxy-3-methoxybenzaldehyde); S-adenosyl-L-methionine + 5-hydroxyconiferaldehyde -> S-adenosyl-L-homocysteine + 5-methoxyconiferaldehyde; S-adenosyl-L-methionine + 5-hydroxyferulic acid -> S-adenosyl-L-homocysteine + ?; S-adenosyl-L-methionine + 5-hydroxyferulic acid ethyl ester -> S-adenosyl-L-homocysteine + ?; S-adenosyl-L-methionine + caffeic acid -> S-adenosyl-L-homocysteine + ?; S-adenosyl-L-methionine + caffeic acid ethyl ester -> S-adenosyl-L-homocysteine + ?; S-adenosyl-L-methionine + caffeoyl aldehyde -> S-adenosyl-L-homocysteine + ?
Cofactors: S-adenosyl-L-methionine
KM: 0.021 mM for 5-hydroxyferulic acid ethyl ester (pH and temperature not specified in the publication); 0.023 mM for caffeic acid ethyl ester (pH and temperature not specified in the publication); 0.032 mM for caffeoyl aldehyde (pH and temperature not specified in the publication); 0.041 mM for 5-hydroxyconiferaldehyde (pH and temperature not specified in the publication); 0.091 mM for 5-hydroxyferulic acid (pH and temperature not specified in the publication); 0.25 mM for caffeic acid (pH and temperature not specified in the publication); 0.255 mM for 3,4-Dihydroxybenzaldehyde (pH and temperature not specified in the publication)
Function: metabolism (3,4-dihydroxybenzaldehyde is not the preferred substrate. The higher catalytic efficiency of the purified recombinant enzyme with the substrates caffeoyl aldehyde and 5-hydroxyconiferaldehyde, and its tissue distribution, suggest this methyltransferase may primarily unction in lignin biosynthesis)
Source tissue: leaf (low expression level); tissue distribution by immunohistochemic analysis; pod (low expression level); root (strong expression level); stem (strong expression level); tissue culture (strong expression level)
Subunits: x * 42000, SDS-PAGE, x * 40659, sequence calculation
Molecular weight: 40659 Da (x * 42000, SDS-PAGE, x * 40659, sequence calculation); 42000 Da (x * 42000, SDS-PAGE, x * 40659, sequence calculation)
Cloning: cloning from phage library, DNA and amino acid sequence determination and analysis, phylogenetic tree, recombinant expression in Escherichia coli strain BL21(DE3), subcloning in strain JM109
Purification: native enzyme partially by adenosine-agarose affinity chromatography, 18.2fold for 3,4-dihydroxybenzaldehyde-O-methyltransferase activity and 16.7fold for caffeic acid O-methyltransferase activity
Names used: 3,4-dihydroxybenzaldehyde-O-methyltransferase; caffeic acid O-methyltransferase; COMT; DOMT; O-methytransferase; OMT

Qin, J.C.; Zhang, Y.M.; Lang, C.Y.; Yao, Y.H.; Pan, H.Y.; Li, X. Cloning and functional characterization of a caffeic acid O-methyltransferase from Trigonella foenum-graecum L (2012), Mol. Biol. Rep., 39, 1601-1608.
Organisms: Trigonella foenum-graecum
Substrates and products: S-adenosyl-L-methionine + 5-hydroxyferulic acid -> S-adenosyl-L-homocysteine + sinapic acid; S-adenosyl-L-methionine + caffeic acid -> ?
KM: 0.016 mM for 5-hydroxyferulic acid (30°C, pH 7.5); 0.026 mM for caffeic acid (30°C, pH 7.5)
Function: malfunction (transformation of Arabidopsis loss-of-function Atomt1 mutant with a FGCOMT1 cDNA partially complements accumulation of sinapoyl derivatives but does not function to produce the major methylated flavonol isorhamnetin in seeds)
Localisation: cytosol
Molecular weight: 40000 Da (calculated from cDNA)
Names used: FGCOMT1; O-methyltransferase

Moinuddin, S.G.; Jourdes, M.; Laskar, D.D.; Ki, C.; Cardenas, C.L.; Kim, K.W.; Zhang, D.; Davin, L.B.; Lewis, N.G. Insights into lignin primary structure and deconstruction from Arabidopsis thaliana COMT (caffeic acid O-methyl transferase) mutant Atomt1 (2010), Org. Biomol. Chem., 8, 3928-3946.
Organisms: Arabidopsis thaliana
Protein: 17 genes are annotated as putative COMTs in Arabidopsis
Substrates and products: S-adenosyl-L-methionine + 5-hydroxyconiferyl alcohol -> ?; S-adenosyl-L-methionine + 5-hydroxyconiferyl aldehyde -> ?; S-adenosyl-L-methionine + 5-hydroxyferulic acid -> S-adenosyl-L-homocysteine + sinapic acid; S-adenosyl-L-methionine + caffeic acid -> ?; S-adenosyl-L-methionine + caffeoyl alcohol -> ?; S-adenosyl-L-methionine + caffeoyl aldehyde -> ?; S-adenosyl-L-methionine + quercetin -> ?
KM: 0.0179 mM for 5-hydroxyconiferyl aldehyde (pH 7.5, temperature not specified in the publication); 0.0197 mM for caffeoyl aldehyde (pH 7.5, temperature not specified in the publication); 0.0237 mM for quercetin (pH 7.5, temperature not specified in the publication); 0.0242 mM for caffeic acid (pH 7.5, temperature not specified in the publication); 0.0316 mM for 5-hydroxyconiferyl alcohol (pH 7.5, temperature not specified in the publication); 0.032 mM for 5-hydroxyferulic acid (pH 7.5, temperature not specified in the publication); 0.0515 mM for caffeoyl alcohol (pH 7.5, temperature not specified in the publication)
kcat: 0.16 s-1 for quercetin (pH 7.5, temperature not specified in the publication); 0.62 s-1 for caffeic acid (pH 7.5, temperature not specified in the publication); 1.3 s-1 for 5-hydroxyferulic acid (pH 7.5, temperature not specified in the publication); 1.52 s-1 for caffeoyl alcohol (pH 7.5, temperature not specified in the publication); 1.55 s-1 for caffeoyl aldehyde (pH 7.5, temperature not specified in the publication); 2.23 s-1 for 5-hydroxyconiferyl alcohol (pH 7.5, temperature not specified in the publication); 2.85 s-1 for 5-hydroxyconiferyl aldehyde (pH 7.5, temperature not specified in the publication)
Function: malfunction (Arabidopsis COMT1 knockout mutant line Atomt1 lignin differs from native lignin in wild type plants, in terms of sinapyl (S) alcohol-derived substructures in fiber cell walls being substituted by 5-hydroxyconiferyl alcohol (5OHG)-derived moieties)
pH optimum: 7.5 (assay at)
Cloning: expressed in Escherichia coli
Purification: using affinity chromatography
Names used: AtCOMT1

Tu, Y.; Rochfort, S.; Liu, Z.; Ran, Y.; Griffith, M.; Badenhorst, P.; Louie, G.V.; Bowman, M.E.; Smith, K.F.; Noel, J.P.; Mouradov, A.; Spangenberg, G. Functional analyses of caffeic acid O-methyltransferase and cinnamoyl-CoA-reductase genes from perennial ryegrass (Lolium perenne) (2010), Plant Cell, 22, 3357-3373.
Organisms: Lolium perenne
Function: malfunction (downregulation of CCR1 and caffeic acid O-methyltransferase 1 (OMT1) using an RNA interference-mediated silencing strategy causes dramatic changes in lignin level and composition in transgenic perennial ryegrass plants grown under both glasshouse and field conditions. Both field-grown OMT1-deficient and CCR1-deficient perennial ryegrass plants show enhanced digestibility without obvious detrimental effects on either plant fitness or biomass production); physiological function (OMT1 plays a key role in biosynthesis of both syringyl- and guaiacyl-lignin subunits in perennial ryegrass)
Expression: expression of both OMT1 and OMT3 genes is elevated during the early elongation (E1) stage. OMT1 shows low expression at E2 and E3 stages and is strongly upregulated at the R1 stage, with the highest level of expression in the uppermost internode. Both OMT3 and OMT1 genes show a low level of expression at R2 and R3 developmental stages; expression of both OMT1 and OMT3 genes is elevated during the early elongation (E1) stage. OMT3 shows almost complementary expression profiles to OMT1 at the E2, E3, and R1 stages with low expression at R1 stage. Both OMT3 and OMT1 genes show a low level of expression at R2 and R3 developmental stages
Source tissue: internode; stem
Names used: O-methyltransferase; OMT1; OMT3

Louie, G.V.; Bowman, M.E.; Tu, Y.; Mouradov, A.; Spangenberg, G.; Noel, J.P. Structure-function analyses of a caffeic acid O-methyltransferase from perennial ryegrass reveal the molecular basis for substrate preference (2010), Plant Cell, 22, 4114-4127.
Organisms: Lolium perenne
Substrates and products: S-adenosyl-L-methionine + 5-hydroxyconiferaldehyde -> ?; S-adenosyl-L-methionine + 5-hydroxyferulic acid -> S-adenosyl-L-homocysteine + sinapic acid; S-adenosyl-L-methionine + caffeic acid -> ?; S-adenosyl-L-methionine + caffeoyl alcohol -> ?; S-adenosyl-L-methionine + caffeoyl aldehyde -> ?
pH optimum: 7.5 (assay at)
Temperature optimum: 22 °C (assay at)
Crystal structure: x-ray crystallographic structures of Lp OMT1 are reported in open conformational state, apo- and holoenzyme forms and, most significantly, in a closed conformational state complexed with the products S-adenosyl-L-homocysteine and sinapaldehyde. The product-bound complex reveals the postmethyl-transfer organization of COMTs catalytic groups with reactant molecules and the fully formed phenolic-ligand binding site. The core scaffold of the phenolic ligand forges a hydrogen-bonding network involving the 4-hydroxy group that anchors the aromatic ring and thereby permits only metahydroxyl groups to be positioned for transmethylation
Names used: Lp OMT1

Fellenberg, C.; van Ohlen, M.; Handrick, V.; Vogt, T. The role of CCoAOMT1 and COMT1 in Arabidopsis anthers (2012), Planta, 236, 51-61.
Organisms: Arabidopsis thaliana
Source tissue: stamen (COMT1 is not localized in the tapetum, but in two directly adjacent cells layers, the endothecium and the epidermal layer of stamens)
Molecular weight: 40000 Da (Western blot)
Cloning: recombinantly expressed as a His-tagged fusion protein
Purification: using Ni-NTA chromatography
Names used: AtOMT1; COMT1

Sattler, S.; Palmer, N.; Saballos, A.; Greene, A.; Xin, Z.; Sarath, G.; Vermerris, W.; Pedersen, J. Identification and characterization of four missense mutations in brown midrib 12 (Bmr12), the caffeic O-methyltranferase (COMT) of sorghum (2012), Bioenergy Res., 5, 855-865.
Organisms: Sorghum bicolor
Protein: SORBI_3007G047300 (C5YH12)
Variants: A71V (mutation significantly reduces Klason lignin content and alters lignin composition resulting in a significantly reduced S/G ratio relative to wild-type); G225D (mutation greatly reduces protein accumulation and mutation significantly reduces Klason lignin content and alters lignin composition resulting in a significantly reduced S/G ratio relative to wild-type); G325S (mutation impairs enzyme activity compared to wild type and mutation significantly reduces Klason lignin content and alters lignin composition resulting in a significantly reduced S/G ratio relative to wild-type); P150L (mutation impairs enzyme activity and mutation significantly reduces Klason lignin content and alters lignin composition resulting in a significantly reduced S/G ratio relative to wild-type)
Names used: Bmr12; brown midrib 12

Naaz, H.; Pandey, V.P.; Singh, S.; Dwivedi, U.N. Structure-function analyses and molecular modeling of caffeic acid-O-methyltransferase and caffeoyl-CoA-O-methyltransferase: revisiting the basis of alternate methylation pathways during monolignol biosynthesis (2013), Biotechnol. Appl. Biochem., 60, 170-189.
Organisms: Medicago sativa
Protein: P28002
Substrates and products: in silico studies suggest that alcoholic and aldehydic substrates are preferred to those of caffeic, sinapic, and ferulic acid by both caffeic acid-O-methyltransferase, and caffeoyl-coenzyme A-O-methyltransferase, EC 2.1.1.104, with a marked preference for CoA ester substrates over free acids, aldehydes, and alcohols
Crystal structure: molecular docking of 16 putative substrates (intermediates of monolignol biosynthesis pathway). Both caffeic acid-O-methyltransferase and caffeoyl-coenzyme A-O-methyltransferase, EC 2.1.1.104, interact with all 16 substrates in a similar manner, with thiol esters being the most potent and binding of these putative substrates to caffeoyl-coenzyme A-O-methyltransferase being more efficient
Names used: CCOMT

Li, J.J.; Zhang, G.; Yu, J.H.; Li, Y.Y.; Huang, X.H.; Wang, W.J.; Tan, R.; Zhou, J.Y.; Liao, H. Molecular cloning and characterization of caffeic acid 3-O-methyltransferase from the rhizome of Ligusticum chuanxiong (2015), Biotechnol. Lett., 37, 2295-2302.
Organisms: Ligusticum sinense
Protein: A0A0K1YW34
Substrates and products: S-adenosyl-L-methionine + caffeic acid -> S-adenosyl-L-homocysteine + ferulic acid
Expression: up-regulated (increase in expression level under chilling treatment suggesting that COMT might play an important role in the accumulation of ferulic acid under chilling treatment)
Source tissue: rhizome
Variants: H268L (complete loss of catalytic acitivity)
Subunits: x * 39935, calculated, x * 43000, SDS-PAGE
Molecular weight: 39935 Da (x * 39935, calculated, x * 43000, SDS-PAGE); 43000 Da (x * 39935, calculated, x * 43000, SDS-PAGE)
pI: 5.9 (calculated)
Cloning: expression in Escherichia coli

Trabucco, G.M.; Matos, D.A.; Lee, S.J.; Saathoff, A.J.; Priest, H.D.; Mockler, T.C.; Sarath, G.; Hazen, S.P. Functional characterization of cinnamyl alcohol dehydrogenase and caffeic acid O-methyltransferase in Brachypodium distachyon (2013), BMC Biotechnol., 13, 61.
Organisms: Brachypodium distachyon
Protein: LOC100838607 (I1I1F5)
Function: physiological function (transgenic plants overexpressing artificial microRNA to silence BdCOMT4 show altered flowering time and increased stem count and weight. Downregulated plants exhibit a reduction in total lignin content and decreased Maule staining of syringyl units in stem)
Source tissue: stem (high expression in developing stem)
Names used: Bradi3g16530; COMT4

Ho-Yue-Kuang, S.; Alvarado, C.; Antelme, S.; Bouchet, B.; Cezard, L.; Le Bris, P.; Legee, F.; Maia-Grondard, A.; Yoshinaga, A.; Saulnier, L.; Guillon, F.; Sibout, R.; Lapierre, C.; Chateigner-Boutin, A.L. Mutation in Brachypodium caffeic acid O-methyltransferase 6 alters stem and grain lignins and improves straw saccharification without deteriorating grain quality (2015), J. Exp. Bot., 67, 227-237.
Organisms: Brachypodium distachyon
Function: physiological function (O-methyltransferase COMT6-deficient mutant Bd5139 displays a moderately altered lignification in mature stems. The COMT6 gene is also expressed in grains, and the alterations of Bd5139 grain lignins mirror nicely those evidenced in stem lignins. The Bd5139 grains display similar size and composition to the control. Introducing the mutated gene into the COMT1-deficient Arabidopsis thaliana mutant demonstrates that the mutated COMT6 protein is still functional. The moderate down-regulation of lignin-related COMT enzyme reduces the straw recalcitrance to saccharification, without compromising the vegetative or reproductive development of the plant)
Source tissue: kernel; stem
Names used: COMT6

Dwivedi, U.; Gupta, P.; Pandey, V.; Singh, S.; Singh, R. Caffeic acid O-methyltransferase from Leucaena leucocephala: Cloning, expression, characterization and molecular docking analyses (2014), J. Mol. Catal. B, 106, 63-70.
Organisms: Leucaena leucocephala
Protein: A7U0E5
Substrates and products: molecular docking of potential substrates shows that the binding energy decreases in the order: thiol ester substrates, free acid substrates, alcoholic andaldehyde substrates, suggesting the best binding for thiol ester substrates; S-adenosyl-L-methionine + 3,4-dihydroxy-trans-cinnamate -> S-adenosyl-L-homocysteine + 3-methoxy-4-hydroxy-trans-cinnamate
KM: 0.0021 mM for S-adenosyl-L-methionine (pH 8.0, 37°C); 0.22 mM for 3,4-dihydroxy-trans-cinnamate (pH 8.0, 37°C)
Specific activity: 0.45 µmol/min/mg (pH 8.0, 37°C)
Subunits: dimer (2 * 40000, SDS-PAGE, 2 * 39839, calculated)
Molecular weight: 39839 Da (2 * 40000, SDS-PAGE, 2 * 39839, calculated); 40000 Da (2 * 40000, SDS-PAGE, 2 * 39839, calculated); 80000 Da (gel filtration)
pH optimum: 8
Temperature optimum: 37 °C
pI: 5.6 (calculated)
Cloning: expression in Escherichia coli

Byeon, Y.; Lee, H.Y.; Lee, K.; Back, K. Caffeic acid O-methyltransferase is involved in the synthesis of melatonin by methylating N-acetylserotonin in Arabidopsis (2014), J. Pineal Res., 57, 219-227.
Organisms: Arabidopsis thaliana
Protein: OMT1 (Q9FK25) (additionally shows flavone 3'-O-methyltransferase activity, reaction of EC 2.1.1.42, and N-acetylserotonin methyltransferase activity, reaction of EC 2.1.1.4)
Substrates and products: enzyme additionally shows flavone 3'-O-methyltransferase activity, reaction of EC 2.1.1.42, and N-acetylserotonin methyltransferase activity, reaction of EC 2.1.1.4. The catalytic efficiency for N-acetylserotonin methyltransferase activity is 709fold lower than for caffeic acid methyltransferase. In vitro, N-acetylserotonin methyltransferase activity is dramatically decreased by the addition of caffeic acid in a dose-dependent manner, but the activity of caffeic acid methyltransferase is not altered by N-acetylserotonin
Function: physiological function (an Arabidopsis thaliana knockout mutant exhibits less production of melatonin than the wild type when leaves are infiltrated with 1 mM N-acetylserotonin)
Names used: OMT1

Kim, J.; Choi, B.; Cho, B.; Lim, H.; Kim, J.; Natarajan, S.; Kwak, E.; Bae, H. Molecular cloning, characterization and expression of the caffeic acid O-methyltransferase (COMT) ortholog from kenaf (Hibiscus cannabinus) (2013), Plant OMICS, 6, 246-253.
Organisms: Hibiscus cannabinus
Protein: A0A088B191
Expression: up-regulated (expression is induced by wounding, salicylic acid, cold and H2O2 treatments, and treatment with methyl jasmonate and NaCl)
Source tissue: flower (transcript levels are almost constant during the development stages); leaf (transcript levels are almost constant during the development stages); stem (highest level of of expression at an early stage during stem development)

Green, A.R.; Lewis, K.M.; Barr, J.T.; Jones, J.P.; Lu, F.; Ralph, J.; Vermerris, W.; Sattler, S.E.; Kang, C. Determination of the structure and catalytic mechanism of Sorghum bicolor caffeic acid O-methyltransferase and the structural impact of three brown midrib12 mutations (2014), Plant Physiol., 165, 1440-1456.
Organisms: Sorghum bicolor
Protein: SORBI_3007G047300 (C5YH12)
Substrates and products: random bi-bi mechanism. The observed reactivity hierarchy among 4,5-dihydroxy-3-methoxycinnamyl (and 3,4-dihydroxycinnamyl) aldehyde, alcohol, and acid substrates arises from the ability of the aldehyde to stabilize the anionic intermediate that results from deprotonation of the 5-hydroxyl group by histidine-267. Sinapaldehyde is the preferential product, as demonstrated by its low Km for 5-hydroxyconiferaldehyde. Unlike its acid and alcohol substrates, the aldehydes exhibit product inhibition, due to nonproductive binding of the S-cis-form of the aldehydes inhibiting productive binding of the S-trans-form; S-adenosyl-L-methionine + 3,4-dihydroxy-trans-cinnamate -> S-adenosyl-L-homocysteine + 3-methoxy-4-hydroxy-trans-cinnamate; S-adenosyl-L-methionine + 5-hydroxyconiferaldehyde -> S-adenosyl-L-homocysteine + 5-methoxyconiferaldehyde
Inhibitors (-): 5-hydroxyconiferaldehyde
Ki: 0.0027 mM for 5-hydroxyconiferaldehyde (pH 7.5, 22°C); 0.01 mM for 5-hydroxyconiferaldehyde (pH 6.5, 22°C)
KM: 0.00086 mM for 5-hydroxyconiferaldehyde (pH 6.5, 22°C); 0.0011 mM for 5-hydroxyconiferaldehyde (pH 7.5, 22°C); 0.012 mM for 3,4-dihydroxy-trans-cinnamate (pH 6.5, 22°C); 0.017 mM for S-adenosyl-L-methionine (pH 6.5, 22°C)
Crystal structure: apo-form and binary complex with S-adenosyl-methionine, to 2.1 and 2.8 A resolution, respectively, and molecular modeling of the ternary complex structure with 5-hydroxyconiferaldehyde
Names used: Sb07g003860

Byeon, Y.; Back, K. Melatonin production in Escherichia coli by dual expression of serotonin N-acetyltransferase and caffeic acid O-methyltransferase (2016), Appl. Microbiol. Biotechnol., 100, 6683-6691 .
Organisms: Oryza sativa Japonica Group
Protein: COMT (Q6ZD89)
Substrates and products: S-adenosyl-L-methionine + N-acetylserotonin -> S-adenosyl-L-homocysteine + melatonin; S-adenosyl-L-methionine + serotonin -> S-adenosyl-L-homocysteine + 5-methoxytryptamine
Cloning: expressed in Escherichia coli BL21(DE3) cells
Names used: caffeic acid O-methyltransferase; COMT

Wang, W.; Su, S.; Wang, S.; Ye, L.; Yu, H. Significantly improved catalytic efficiency of caffeic acid O-methyltransferase towards N-acetylserotonin by strengthening its interactions with the unnatural substrates terminal structure (2019), Enzyme Microb. Technol., 125, 1-5 .
Organisms: Arabidopsis thaliana
Protein: OMT1 (Q9FK25)
Substrates and products: S-adenosyl-L-methionine + N-acetylserotonin -> S-adenosyl-L-homocysteine + melatonin
KM: 0.26 mM for N-acetylserotonin (mutant enzyme C296F/Q310L/V314T, at pH 7.8 and 37°C); 0.36 mM for N-acetylserotonin (mutant enzyme Q310L, at pH 7.8 and 37°C); 0.58 mM for N-acetylserotonin (mutant enzyme C296F, at pH 7.8 and 37°C); 0.58 mM for N-acetylserotonin (mutant enzyme V314T, at pH 7.8 and 37°C); 0.74 mM for N-acetylserotonin (wild type enzyme, at pH 7.8 and 37°C)
kcat: 2.94 s-1 for N-acetylserotonin (wild type enzyme, at pH 7.8 and 37°C); 4.76 s-1 for N-acetylserotonin (mutant enzyme Q310L, at pH 7.8 and 37°C); 5.41 s-1 for N-acetylserotonin (mutant enzyme C296F, at pH 7.8 and 37°C); 11.32 s-1 for N-acetylserotonin (mutant enzyme V314T, at pH 7.8 and 37°C); 43.79 s-1 for N-acetylserotonin (mutant enzyme C296F/Q310L/V314T, at pH 7.8 and 37°C)
kcat/KM: 3990 mM-1 s-1 for N-acetylserotonin (wild type enzyme, at pH 7.8 and 37°C); 9370 mM-1 s-1 for N-acetylserotonin (mutant enzyme C296F, at pH 7.8 and 37°C); 13110 mM-1 s-1 for N-acetylserotonin (mutant enzyme Q310L, at pH 7.8 and 37°C); 19530 mM-1 s-1 for N-acetylserotonin (mutant enzyme V314T, at pH 7.8 and 37°C); 171060 mM-1 s-1 for N-acetylserotonin (mutant enzyme C296F/Q310L/V314T, at pH 7.8 and 37°C)
Specific activity: 0.00609 µmol/min/mg (wild type enzyme, at pH 7.8 and 37°C); 0.00945 µmol/min/mg (mutant enzyme V314N, at pH 7.8 and 37°C); 0.00982 µmol/min/mg (mutant enzyme C296F, at pH 7.8 and 37°C); 0.01109 µmol/min/mg (mutant enzyme C296Y, at pH 7.8 and 37°C); 0.01131 µmol/min/mg (mutant enzyme Q310L, at pH 7.8 and 37°C); 0.01697 µmol/min/mg (mutant enzyme V314T, at pH 7.8 and 37°C); 0.01985 µmol/min/mg (mutant enzyme C296H, at pH 7.8 and 37°C); 0.02186 µmol/min/mg (mutant enzyme C296H/Q310L, at pH 7.8 and 37°C); 0.02701 µmol/min/mg (mutant enzyme C296F/Q310L, at pH 7.8 and 37°C); 0.03342 µmol/min/mg (mutant enzyme Q310L/V314T, at pH 7.8 and 37°C); 0.03462 µmol/min/mg (mutant enzyme C296A/V314T, at pH 7.8 and 37°C); 0.03913 µmol/min/mg (mutant enzyme C296H/Q310L/V314T, at pH 7.8 and 37°C); 0.04694 µmol/min/mg (mutant enzyme C296Y/Q310L/V314T, at pH 7.8 and 37°C); 0.05787 µmol/min/mg (mutant enzyme C296F/Q310L/V314T, at pH 7.8 and 37°C)
Variants: C296F (the mutant shows slight activity improvement in O-methylation of N-acetylserotonin compared to the wild type enzyme); C296F/Q310L (the mutant shows about 4.5fold activity improvement in O-methylation of N-acetylserotonin compared to the wild type enzyme); C296F/Q310L/V314T (the mutant shows 9.5fold activity improvement in O-methylation of N-acetylserotonin compared to the wild type enzyme); C296H (the mutant shows about 3fold activity improvement in O-methylation of N-acetylserotonin compared to the wild type enzyme); C296H/Q310L (the mutant shows about 3.5fold activity improvement in O-methylation of N-acetylserotonin compared to the wild type enzyme); C296H/Q310L/V314T (the mutant shows about 6.5fold activity improvement in O-methylation of N-acetylserotonin compared to the wild type enzyme); C296Y (the mutant shows about 2fold activity improvement in O-methylation of N-acetylserotonin compared to the wild type enzyme); C296Y/Q310L/V314T (the mutant shows about 8fold activity improvement in O-methylation of N-acetylserotonin compared to the wild type enzyme); C296Y/V314T (the mutant shows about 5.5fold activity improvement in O-methylation of N-acetylserotonin compared to the wild type enzyme); Q310L (the mutant shows about 2fold activity improvement in O-methylation of N-acetylserotonin compared to the wild type enzyme); Q310L/V314T (the mutant shows about 5.5fold activity improvement in O-methylation of N-acetylserotonin compared to the wild type enzyme); V314N (the mutant shows slight activity improvement in O-methylation of N-acetylserotonin compared to the wild type enzyme); V314T (the mutant shows about 2.5fold activity improvement in O-methylation of N-acetylserotonin compared to the wild type enzyme)
Cloning: expressed in Escherichia coli BL21(DE3) cells
Purification: HisTrap column chromatography
Names used: caffeic acid O-methyltransferase; COMT